Reaction catalysed:
- Fully activates human clotting factor V by a single cleavage at the 1545-Trp-Tyr-Leu-Arg-|-Ser-Asn-Asn-Gly-1552 bond. Cattle, but not rabbit, factor V is cleaved, and no other proteins of the clotting system are attacked. Esterase activity is observed on Bz-Arg-OEt and Tos-Arg-OMe, and amidase activity on Phe-pipecolyl-Arg-NHPhNO2

Swiss-Prot proteins (3 in 2 organisms):
- Daboia siamensis (Eastern Russel's viper) (Daboia russelii siamensis): P18964, P18965
- Macrovipera lebetinus (Levantine viper) (Vipera lebetina): Q9PT41

This is EC 3.4.21.95, snake venom factor V activator.
Other names: factor V-activating proteinase; RVV-V component
Class: Hydrolases (EC 3.-.-.-) > Acting on peptide bonds (peptidases) (EC 3.4.-.-) > Serine endopeptidases (EC 3.4.21.-)
Comments:
- Inhibited by diisopropyl fluorophosphate.
- Belongs to peptidase family S1.
